acetyldiethylcholine
Homo sapiens, Comparative Toxicogenomics Database, MeSH C033680

Acetyldiethylcholine results in increased activity of protein:
- CHRM1, CHRM3 (PMID 31830555)
